A drug

Properties
  Formula: C16H14N2O3
  Exact mass: 282.1004
  Mol weight: 282.29

Efficacy
  Anti-inflammatory

Class
  Anti-inflammatory
  DG01504  Nonsteroidal anti-inflammatory drug (NSAID)
  DG01906  Anti-inflammatory drug, acetic acid derivatives
  Dermatological agent
  DG03243  Atopic dermatitis agent

Name of this drug: Bendazac (JAN/USAN/INN)
KEGG drug D01594
Also called: Iwazac (TN)

Classification
  Anatomical Therapeutic Chemical (ATC) classification > M MUSCULO-SKELETAL SYSTEM > M02 TOPICAL PRODUCTS FOR JOINT AND MUSCULAR PAIN > M02A TOPICAL PRODUCTS FOR JOINT AND MUSCULAR PAIN > M02AA Antiinflammatory preparations, non-steroids for topical use > M02AA11 Bendazac
  Anatomical Therapeutic Chemical (ATC) classification > S SENSORY ORGANS > S01 OPHTHALMOLOGICALS > S01B ANTIINFLAMMATORY AGENTS > S01BC Antiinflammatory agents, non-steroids > S01BC07 Bendazac
  Therapeutic category of drugs in Japan > 2  Agents affecting individual organs > 26  Epidermides > 264  Analgesics, anti-itchings, astringents, anti-inflammatory agents > 2649  Others
  Drug groups > Anti-inflammatory > DG01504  Nonsteroidal anti-inflammatory drug (NSAID) > DG01906  Anti-inflammatory drug, acetic acid derivatives > DG00765  Bendazac
  Drug groups > Dermatological agent > DG03243  Atopic dermatitis agent
  Drug classes > Anti-inflammatory > DG01504  Nonsteroidal anti-inflammatory drug (NSAID)
  Drug classes > Dermatological agent > DG03243  Atopic dermatitis agent

Comment
  Acetic acid derivative
  Therapeutic category: 2649
  ATC code: M02AA11 S01BC07
  Chemical structure group: DG00765
  Product (DG00765): D01594<JP>

Cross-references
  CAS: 20187-55-7
  PubChem: 7848657
  LigandBox: D01594
  NIKKAJI: J3.148H
